partial TCA cycle (obligate autotrophs)

Source: MetaCyc pathway diagram

Identifier: PWY-5913

Processes:
1. phosphoenolpyruvate + hydrogencarbonate => oxaloacetate + phosphate
   catalysed by: phosphoenolpyruvate carboxylase; PpcA; Ppc (needs or is activated by GTP, dioxane, an alcohol, CDP, Mg2+, β-D-fructose 1,6-bisphosphate, acetyl-CoA, CMP) (inhibited by (S)-malate, (RS)-phosphomalate, phospholactate, asp); PpcA (needs or is activated by Mg2+) (inhibited by asp, potassium chloride, ADP, GTP, ATP, sodium chloride); Pep1 (needs or is activated by gly [cytoplasm], β-D-glucose 6-phosphate [cytoplasm], Mg2+ [cytoplasm]) (inhibited by asp [cytoplasm], (S)-malate [cytoplasm]); phosphoenolpyruvate carboxylase (needs or is activated by phosphate)
2. acetyl-CoA + H2O + oxaloacetate => coenzyme A + citrate + H+
   catalysed by: citrate synthase (mitochondrial) [mitochondrion]; GltA; CitZ; GltA (needs or is activated by acetyl-CoA, K+) (inhibited by 2-oxoglutarate, carboxymethyl-CoA, ATP, NAD+, propanoyl-CoA, oxaloacetate, NADH); AarA; citrate synthase; PrpC; YPR001W
3. citrate <=> H2O + cis-aconitate
   catalysed by: AcnB; Acn; IRP1; aconitase; mitochondrial aconitate hydratase [mitochondrial matrix]; AcnA; YLR304C
4. cis-aconitate + H2O <=> D-threo-isocitrate
   catalysed by: YLR304C; AcnA; mitochondrial aconitate hydratase [mitochondrial matrix]; Acn; aconitase; IRP1; AcnB
5. NADP+ + D-threo-isocitrate <=> CO2 + 2-oxoglutarate + NADPH
   catalysed by: NADP-dependent isocitrate dehydrogenase (inhibited by 2-oxoglutarate); Idh (needs or is activated by NADPH) (inhibited by oxaloacetate); Icd; Rv3339c; Icd (needs or is activated by Mn2+) (inhibited by 3-oxalomalate, phosphoenolpyruvate, oxaloacetate, phenylglyoxal, glyoxylate); mitochondrial NADP(+)-dependent isocitrate dehydrogenase; NADP+-dependent isocitrate dehydrogenase; IDP
6. NADP+ + glu + H2O <=> 2-oxoglutarate + ammonium + H+ + NADPH
   catalysed by: Gdh (inhibited by N-ethylmaleimide, PLP); GdhB (inhibited by glu, hydroxylamine, NADP+, succinate); glutamate synthase (GltB, GltD); glutamate dehydrogenase 1 (NADP-dependent); GdhA (inhibited by D-glt, L-homoserine, gln); glutamate dehydrogenase 2 (NADP-dependent)
7. 2-oxoglutarate + asp <=> oxaloacetate + glu
   catalysed by: aspartate transaminase [multifunctional]; aspartate aminotransferase; aspartate transaminase [mitochondrion]; aspartate aminotransferase (needs or is activated by PLP) (inhibited by sodium tetrahydridoborate); aspartate transaminase; AspC (needs or is activated by PLP) (inhibited by 2-methylaspartate, maleate, (S)-4-amino-4,5-dihydro-2-thiophenecarboxylate); aspartate aminotransferase 1; AspC; SerC; aspartate aminotransferase (needs or is activated by PLP) (inhibited by succinate, glutarate, adipate, maleate)
8. NADH + oxaloacetate + H+ <=> (S)-malate + NAD+
   catalysed by: malate dehydrogenase; malate dehydrogenase (NAD); cytosolic malate dehydrogenase; Mdh; malate dehydrogenase (NAD) [chloroplast]; mitochondrial malate dehydrogenase [mitochondrial matrix]; malate dehydrogenase [mitochondrion]
9. (S)-malate <=> H2O + fumarate
   catalysed by: FumE; fumarate hydratase; FumA (needs or is activated by a [4Fe-4S] iron-sulfur cluster) (inhibited by superoxide, Zn2+, 2-hydroxy-3-nitropropionate, Hg2+, Ag+, Cd2+); fumarase; FumD; FumC (inhibited by citrate, tungstate); FumC; fumarase (inhibited by ATP [mitochondrial matrix], meso-tartrate [mitochondrial matrix], NAD+ [mitochondrial matrix]); FumB (inhibited by superoxide)
10. fumarate + an electron-transfer quinol => succinate + an electron-transfer quinone
11. ATP + coenzyme A + succinate <=> ADP + phosphate + succinyl-CoA
   catalysed by: succinyl-CoA synthetase; succinyl-CoA synthetase (succinyl-CoA synthetase α-2 subunit, succinyl-CoA synthetase β subunit); succinyl-CoA synthetase (SucC, SucD); Succinyl-CoA ligase [ADP-forming] (SucC, SucD); succinyl-CoA synthetase (SucC, SucD) (needs or is activated by ADP, Mg2+); succinyl-CoA synthetase (succinyl-CoA synthetase α subunit, succinyl-CoA synthetase β subunit); succinate-CoA ligase; (ADP-forming) succinyl-CoA ligase (succinyl-CoA ligase alpha subunit, (ADP-forming) succinyl-CoA ligase beta subunit); succinyl-CoA synthetase [mitochondrion]
